Pathway: 3,4-dihydroxybenzoate biosynthesis
Organism: Botrytis cinerea (strain B05.10) (Noble rot fungus) (Botryotinia fuckeliana)

Class: Aromatic compound metabolism

Sub-pathway: 3,4-dihydroxybenzoate from 3-dehydroquinate
Step 1 of 2: Catabolic 3-dehydroquinase, gene qutE, UniProt A6S694, EC 4.2.1.10
  3-dehydroquinate = 3-dehydroshikimate + H2O [RHEA:21096]
  Function: Is involved in the catabolism of quinate. Allows the utilization of quinate as carbon source via the beta-ketoadipate pathway.
  Evidence for the pathway: by sequence model
